MNXR206147: reaction in the MetaNetX namespace

Reaction: CMP + Deoxyribose = CMP-N-acetyl-beta-neuraminate + sialyl-T antigen
Not balanced or not checked.
Compounds:
- CMP (MNXM1103302; chebi:60377), C9H12N3O8P, charge -2, SMILES NC1=NC(=O)N([C@@H]2O[C@H](COP(=O)([O-])[O-])[C@@H](O)[C@H]2O)C=C1
- Deoxyribose (MNXM731179; hmdb:HMDB0003224), C5H10O4, charge 0, SMILES OC[C@@H]1O[C@H](O)C[C@H]1O
- CMP-N-acetyl-beta-neuraminate (MNXM1103953; chebi:57812), C20H29N4O16P, charge -2, SMILES CC(=O)N[C@H]1[C@H]([C@H](O)[C@H](O)CO)O[C@](OP(=O)([O-])OC[C@H]2O[C@@H](N3C=CC(N)=NC3=O)[C@H](O)[C@@H]2O)(C(=O)[O-])C[C@@H]1O
- sialyl-T antigen (MNXM1564095; vmhM:sT_antigen), C25H40N2O18*, charge -1, SMILES [*][C@H]1O[C@H](CO)[C@H](O)[C@H](O[C@@H]2O[C@H](CO)[C@H](O)[C@H](O[C@]3(C(=O)[O-])C[C@H](O)[C@@H](NC(C)=O)C([C@H](O)[C@H](O)CO)O3)[C@H]2O)[C@H]1NC(C)=O

The same reaction in each source database:
- VMH NS26T2g: CMP-N-acetyl-beta-neuraminate(2-) + sialyl-T antigen => h + CMP + disialyl-T antigen
